Propylene degradation pathway (EAWAG Biocatalysis/Biodegradation Database)

The bacteria that degrade propylene were initially studied for their potential to degrade chlorinated alkenes and produce optically pure epoxides (Small, 1995). The first metabolite of the propylene degradation pathway is 1,2-Epoxypropane. This compound is an aliphatic epoxide with known stereochemistry of 95% (R)-1,2-Epoxypropane and 5% (S)-1,2-Epoxypropane. Aliphatic epoxides have been extensively studied because of their toxicity, mutagenicity and potential carcinogenicity (Wade, 1978). The study of propylene degradation will help to understand the way in which toxic alkene epoxides are degraded by bacteria. Propylene is also a source of carbon and energy for different bacteria such as Xanthobacter Py2.
The degradation of propylene leads two compounds that can go into intermediary metabolism, acetoacetone and actetone. The reaction that produces these intermediates is catalyzed by an interesting epoxide carboxylase. In the presence of carbon dioxide this enzyme converts propylene oxide into acetoacetate. When carbon dioxide is not present, there is an enzyme artifact that releases the intermediate from the enzyme active site as acetone.
Epoxide carboxylase is a four-component "multiprotein enzyme system". Each of the four enzyme component functions independently of the others: Component I is epoxyalkane:CoM transferase, Components III and IV are stereoselective 2-hydroxypropyl-CoM dehydrogenases, Component II is a dual function NADPH:2-ketopropyl-CoM oxidoreductase/carboxylase. In addition, Allen et al. (1999) reported that coenzyme M (2-mercaptoethanesulfonic acid), which serves as a C3 carrier during the reaction, is a central cofactor of propylene oxide carboxylation. Coenzyme M previously was only found in the methanogenic Archaea, where it plays a central role in the reductive formation of methane.
Organisms known to start this pathway: Xanthobacter sp. Py2.

Reactions in order from the starting compound:
1. Propylene + O2 + NADH => (R)-1,2-Epoxypropane (C[C@@H]1CO1) + OH- + NAD+; catalysed by alkene monooxygenase (EC 1.14.13.69); rule bt0049: 1,2-Alkene to 1,2-Epoxide; reference: Small FJ, Ensign SA. J Biol Chem (1997) 272(40): 24913-20.
2. Propylene + O2 + NADH => (S)-1,2-Epoxypropane (C[C@H]1CO1) + OH- + NAD+; catalysed by alkene monooxygenase (EC 1.14.13.69); rule bt0049: 1,2-Alkene to 1,2-Epoxide; reference: Small FJ, Ensign SA. J Biol Chem (1997) 272(40): 24913-20.
3. (R)-1,2-Epoxypropane (C[C@@H]1CO1) + HS-CoM => (R)-2-Hydroxypropyl-CoM (C[C@@H](O)CSCCS([O-])(=O)=O); catalysed by 2-hydroxypropyl-CoM lyase (EC 4.4.1.23); reference: Allen JR, Clark DD, Krum JG, Ensign SA. Proc Natl Acad Sci U S A (1999) 96(15): 8432-7.
4. (S)-1,2-Epoxypropane (C[C@H]1CO1) + HS-CoM => (S)-2-Hydroxypropyl-CoM (C[C@H](O)CSCCS([O-])(=O)=O); catalysed by 2-hydroxypropyl-CoM lyase (EC 4.4.1.23); reference: Allen JR, Clark DD, Krum JG, Ensign SA. Proc Natl Acad Sci U S A (1999) 96(15): 8432-7.
5. (R)-2-Hydroxypropyl-CoM (C[C@@H](O)CSCCS([O-])(=O)=O) + NAD+ => 2-Oxopropyl-CoM (CC(=O)CSCCS([O-])(=O)=O) + NADH + H+; catalysed by 2-R-hydroxypropyl-CoM dehydrogenase (EC 1.1.1.268); rule bt0002: secondary Alcohol to Ketone; reference: Allen JR, Clark DD, Krum JG, Ensign SA. Proc Natl Acad Sci U S A (1999) 96(15): 8432-7.
6. (S)-2-Hydroxypropyl-CoM (C[C@H](O)CSCCS([O-])(=O)=O) + NAD+ => 2-Oxopropyl-CoM (CC(=O)CSCCS([O-])(=O)=O) + NADH + H+; catalysed by 2-S-hydroxypropyl-CoM dehydrogenase (EC 1.1.1.269); rule bt0002: secondary Alcohol to Ketone; reference: Allen JR, Clark DD, Krum JG, Ensign SA. Proc Natl Acad Sci U S A (1999) 96(15): 8432-7.
7. 2-Oxopropyl-CoM (CC(=O)CSCCS([O-])(=O)=O) + NADH + CO2 => Acetoacetate (CC(=O)CC([O-])=O) + NADP+ + CoM; catalysed by 2-oxopropyl-CoM reductase (EC 1.8.1.5); rule bt0198: 2-Ketoalkyl-CoM + CO2 to 3-Ketocarboxylate + CoM; reference: Allen JR, Clark DD, Krum JG, Ensign SA. Proc Natl Acad Sci U S A (1999) 96(15): 8432-7.

Text map:
                        Propylene
                    Xanthobacter sp. Py2
                            |
                            |
                            |
                            |
                           / \
                          /   \
                         /     \
    alkene monoxygenase /       \ alkene monoxygenase
                       /         \
                      /           \
                     /             \
                    v               v
       (R)-1,2-Epoxypropane    (S)-1,2-Epoxypropane
                    |               |
    2-hydroxypropyl |               | 2-hydroxypropyl
         -CoM lyase |               | -CoM lyase
                    |               |
                    |               |
                    v               v
              (R)-2-Hydroxy-  (S)-2-Hydroxy-
               propyl-CoM      propyl-CoM
                     \             /
                      \           /
                       \         /
  2-(R)-hydroxypropyl-  \       / 2-(S)-hydroxypropyl-
      CoM dehydrogenase  \     / CoM dehydrogenase
                          \   /
                           \ /
                            |
                            |
                            |
                            v
                     2-Oxypropyl-CoM
                            |
                            | 2-oxopropyl-
                            | CoM reductase
                            |
                            v
                       Acetoacetate
                            |
                            |
                            |
                            |
                            v
                      Intermediary
                       Metabolism
                         (KEGG)